Relations of Homo sapiens UGT1A4 in KEGG, through Pathway Commons
Pathway Commons derived these pairs by rule from the database's reactions. Any PMIDs belong to those reactions, and may not test the pair.

UGT1A4 catalyses a step that follows the step catalysed by ENTPD3; EXTL3; GBGT1; GCNT3; GCNT4; PLOD3; PNPT1.
UGT1A4 catalyses a step that precedes the step catalysed by AK3; ENTPD3; ENTPD5; EXTL3; GBGT1; GCNT3; GCNT4; PLOD3; PNPT1.